Intronic microRNAs (miRNAs) and the miRNA-488/ZIP8/MTF1 pathway are critically involved in the pathogenesis of osteoarthritis (OA)
The Role of miRNAs in Common Inflammatory Arthropathies: Osteoarthritis and Gouty Arthritis. Panagiota Papanagnou, et al. Biomolecules. 2016 Dec;6(4):44. PMC5197954, F1

Intronic microRNAs (miRNAs) and the miRNA-488/ZIP8/MTF1 pathway are critically involved in the pathogenesis of osteoarthritis (OA). Distinct miRNAs (miRNA-33a, miRNA-455-3p, miRNA-140, and miRNA-335-5p) reside within intronic regions of human genes and they modulate the expression of a series of molecules either positively (upward pointing arrows) or negatively (downward pointing arrows) associated with the development of osteoarthritis. These molecules include proteases responsible for the degradation of cartilage matrix (matrix metalloproteases (MMPs), A Disintegrin and Metalloproteinase with Thrombospondin Motifs 5 (ADAMTS5)), molecules related with cholesterol synthesis and efflux in OA chondrocytes (sterol regulatory element binding protein 2 (SREBP-2), apolipoprotein A1 (ApoA1), and ATP binding cassette subfamily A member 1 (ABCA1)), or they affect Mothers against decapentaplegic homolog 2/3 (Smad2/3)- and Wingless (Wnt)-dependent signalling. On the other hand, miRNA-488 influences a zinc transporter ZIP8/ metal-regulatory transcription factor 1 (ZIP8/MTF1)-mediated route, which eventually upregulates a set of molecules that are implicated in the enzymatic erosion of articular cartilage, i.e., MMP-3, MMP-13, and ADAMTS5. These molecular events largely contribute to the OA phenotype through promoting pathological changes; erosion of cartilage and meniscus, denudation of the subchondral bone and osteophytosis (see the text for details). Other miRNA-dependent, as well as miRNA-independent, pathways are involved in the pathogenesis of OA. However, they are not depicted here for reasons of simplicity. Intronic miRNAs reside in introns from different loci. A common graph of three exons has been drawn here for reasons of clarity. Key anatomic domains of the knee and their alterations during OA development are indicatively depicted. These molecular events are not only associated with knee osteoarthritis but they may also be localized in other joints.

Automatic matches of the figure's words to Homo sapiens gene names (unchecked): MTF1, MMP13, SMAD2
